Kcnk9 (MGI:MGI:3521816)
GO-CAM causal activity model. Organism: Mus musculus.

Annotated activities:
- Kcnk9 acts causally upstream of or within potassium ion import across plasma membrane [PMID 20351106]
- Kcnk9 has potassium channel activity [GO_REF:0000008]
- Kcnk9 has voltage-gated potassium channel activity [PMID 20351106]
Other statements:
- Kcnk9 (located in plasma membrane) [GO_REF:0000008]